Text mining of the figure suggests these Homo sapiens genes: IGH, CA1, CA3, BCR

Caption: Schematics of classical CSR from IgM to IgA. Mature B cells constitutively transcribe VDJ, Cμ and Cδ genes encoding IgM and IgD. In the presence of specific sets of activation signals, B cells initiate germline transcription of downstream Cγ, Cα (shown here) or Cε genes throughout a genomic region encompassing the initiation (I) exon and the S region located upstream of each of these CH genes. Germline transcription is preceded by the activation of a promoter sequence positioned upstream of the I exon and further requires the 3′ RR located downstream of the Cα gene (not shown). In addition to initiating germline transcription, B cell-activation signals induce the expression of the DNA-editing enzyme AID, which is an essential component of the CSR machinery. Together with other proteins, AID binds DNA-RNA hybrids from the targeted donor Sμ and acceptor Sγ, Sα (shown here) or Sε regions and thereafter introduces DNA lesions that are ultimately processed into double-strand DNA breaks. These breaks undergo fusion through the non-homologous end-joining (NHEJ) pathway, which includes the DNA repair protein 53BP1. The resulting looping-out deletion of the DNA interposed between Sμ and Sγ, Sα (shown here) or Sε regions causes loss of the Cμ gene and juxtaposition of the VDJ gene with a downstream Cγ, Cα (shown here) or Cε gene. Finally, the recombined IgH locus undergoes transcription and splicing events that lead to the formation of mature mRNAs encoding transmembrane or secreted IgG, IgA (shown here) or IgE. Graphics depict a segment of the human IgH locus and the resulting pre-mRNA and mature mRNAs. L, leader sequence. Eμ, IgH enhancer μ, also known as IgH 5′ enhancer or IgH intronic enhancer. Iμ, initiation μ exon. μS, 3′ segment of the Cμ4 exon encoding the secretory (S) piece of IgM. Poly-An, terminal polyadenylation exon. μm, exon encoding the transmembrane region of IgM. Pα, promoter. Iα, initiation α exon. αS, 3′ segment of the Cα3 exon encoding the secretory (S) piece of IgA. αm, exon encoding the transmembrane region of IgA. 3′RR, IgH 3′ regulatory region, also known as IgH 3′ enhancer.
Paper: The enigmatic function of IgD: some answers at last. Cindy Gutzeit, et al. Eur J Immunol. 2018 Jul;48(7):1101-1113. PMC6033660, F2
Pathway figure: Schematics of classical CSR from IgM to IgA
